ATIC (HGNC:794)
GO-CAM causal activity model. Organism: Homo sapiens.
Gene products: ATIC

Activities:
1. activity of ATIC [direct assay: PMID 26588576]
   is causally upstream of or within 'de novo' XMP biosynthetic process [direct assay: PMID 26588576]

2. activity of ATIC [direct assay: PMID 26588576]
   is causally upstream of or within 'de novo' AMP biosynthetic process [direct assay: PMID 26588576]

3. activity of ATIC [direct assay: PMID 26588576]
   is causally upstream of or within 'de novo' IMP biosynthetic process [direct assay: PMID 26588576]

4. activity of ATIC [direct assay: PMID 26588576]
   is causally upstream of or within GMP biosynthetic process [direct assay: PMID 26588576]

5. IMP cyclohydrolase activity, enabled by ATIC [direct assay: PMID 26588576]